EC 2.1.1.75: apigenin 4'-O-methyltransferase

Reaction catalysed:
- apigenin + S-adenosyl-L-methionine = acacetin + S-adenosyl-L-homocysteine + H(+)
Other names: flavonoid O-methyltransferase
Comments:
- Converts apigenin into acacetin.
- Naringenin (5,7,4'-trihydroxyflavanone) can also act as an acceptor, but more slowly.
Class: Transferases (EC 2.-.-.-) > Transferring one-carbon groups (EC 2.1.-.-) > Methyltransferases (EC 2.1.1.-)
Rhea reactions: apigenin + S-adenosyl-L-methionine = acacetin + S-adenosyl-L-homocysteine + H(+) (RHEA:20429)
Pathways recorded on its proteins:
- Flavonoid metabolism (1)

Swiss-Prot proteins (1 in 1 organisms):
- Mentha piperita (Peppermint) (Mentha aquatica x Mentha spicata): OMT4 (Q6VMV8)
